Perelson1993 - HIVinfection_CD4Tcells_ModelA (BioModels BIOMD0000000874, file MODEL1006230079_url.xml)

Organism: Homo sapiens
Publication: PMID 8096155
Annotated as: GO:0046718, EFO:0000764

This a model from the article:
Dynamics of HIV infection of CD4+ T cells.
Perelson AS, Kirschner DE, De Boer R. Math Biosci 1993 Mar;114(1):81-125 8096155 ,
Abstract:
We examine a model for the interaction of HIV with CD4+ T cells that considers four populations: uninfected T cells, latently infected T cells, actively infected T cells, and free virus. Using this model we show that many of the puzzling quantitative features of HIV infection can be explained simply. We also consider effects of AZT on viral growth and T-cell population dynamics. The model exhibits two steady states, an uninfected state in which no virus is present and an endemically infected state, in which virus and infected T cells are present. We show that if N, the number of infectious virions produced per actively infected T cell, is less a critical value, Ncrit, then the uninfected state is the only steady state in the nonnegative orthant, and this state is stable. For N > Ncrit, the uninfected state is unstable, and the endemically infected state can be either stable, or unstable and surrounded by a stable limit cycle. Using numerical bifurcation techniques we map out the parameter regimes of these various behaviors. oscillatory behavior seems to lie outside the region of biologically realistic parameter values. When the endemically infected state is stable, it is characterized by a reduced number of T cells compared with the uninfected state. Thus T-cell depletion occurs through the establishment of a new steady state. The dynamics of the establishment of this new steady state are examined both numerically and via the quasi-steady-state approximation. We develop approximations for the dynamics at early times in which the free virus rapidly binds to T cells, during an intermediate time scale in which the virus grows exponentially, and a third time scale on which viral growth slows and the endemically infected steady state is approached. Using the quasi-steady-state approximation the model can be simplified to two ordinary differential equations the summarize much of the dynamical behavior. We compute the level of T cells in the endemically infected state and show how that level varies with the parameters in the model. The model predicts that different viral strains, characterized by generating differing numbers of infective virions within infected T cells, can cause different amounts of T-cell depletion and generate depletion at different rates. Two versions of the model are studied. In one the source of T cells from precursors is constant, whereas in the other the source of T cells decreases with viral load, mimicking the infection and killing of T-cell precursors.(ABSTRACT TRUNCATED AT 400 WORDS)
This model was taken from the CellML repository and automatically converted to SBML.
The original model was: Perelson AS, Kirschner DE, De Boer R. (1993) - version=1.0
The original CellML model was created by:
Ethan Choi
The University of Auckland


Rules and equations
- d(T)/dt = s - mu_T * T + r * T * (1 - (T + T_1 + T_2) / T_max) - k_1 * V * T
- d(T_1)/dt = k_1 * V * T - mu_T * T_1 - k_2 * T_1
- d(T_2)/dt = k_2 * T_1 - mu_b * T_2
- d(V)/dt = N * mu_b * T_2 - k_1 * V * T - mu_V * V
- T_tot = T + T_1 + T_2

Parameters
s = 10; r = 0.03; T_max = 1500; mu_T = 0.02; T = 1000; k_1 = 2.4e-05; T_1 = 0; k_2 = 0.003; mu_b = 0.24; T_2 = 0; mu_V = 2.4; N = 1400
V = 0.001